Acetyl-CoA carboxylase, mitochondrial (HFA1, YMR207C, UniProt P32874); also called ACC, Biotin carboxylase

Organism: Saccharomyces cerevisiae S288C
EC: 6.4.1.2, 6.3.4.14
Location: Mitochondrion
General function: Involved in acetyl-CoA carboxylase activity
Specific function: Catalyzes the rate-limiting reaction in the mitochondrial fatty acid synthesis (FAS) type II pathway. Responsible for the production of the mitochondrial malonyl-CoA, used for the biosynthesis of the cofactor lipoic acid. This protein carries three functions:biotin carboxyl carrier protein, biotin carboxylase, and carboxyltransferase

Reactions
Carbonic acid + Adenosine triphosphate + Acetyl-CoA <=> phosphate + malonyl-CoA + hydron + ADP

Pathways
Fatty acid biosynthesis (PW002458); Pyruvate metabolism (PW002447); Fatty acid biosynthesis (ec00061); Propanoate metabolism (ec00640); Pyruvate metabolism (ec00620)

Metabolites
Adenosine triphosphate; Acetyl-CoA; Carbonic acid; malonyl-CoA; hydron; phosphate; Carbon dioxide; ADP

Gene Ontology
Function: purine nucleoside binding; adenyl nucleotide binding; adenyl ribonucleotide binding; ATP binding; vitamin binding; biotin binding; catalytic activity; ligase activity; ligase activity, forming carbon-carbon bonds; CoA carboxylase activity; binding; acetyl-CoA carboxylase activity; nucleoside binding
Process: organic acid metabolic process; oxoacid metabolic process; carboxylic acid metabolic process; monocarboxylic acid metabolic process; fatty acid metabolic process; metabolic process; fatty acid biosynthetic process; cellular metabolic process

References
PMID 9169872, PMID 7906156, PMID 14562095, PMID 14562106, PMID 14576278, PMID 14761959